14-methyl-3-oxo-pentadecanoyl-ACP (cpd11566) in ModelSEED biochemistry

formula C27H49N2O9PRS, charge -1, mass 609.0

Formed in:
- Malonyl-acyl-carrierprotein- + 12-methyl-tridecanoyl-ACP <=> CO2 + ACP + 14-methyl-3-oxo-pentadecanoyl-ACP (rxn05429, EC 2.3.1.0)
Consumed in:
- NADPH + H+ + 14-methyl-3-oxo-pentadecanoyl-ACP <=> NADP + 14-methyl-3-hydroxy-pentadecanoyl-ACP (rxn05430, EC 1.1.1.0)